Target: STX6
Organism: Homo sapiens
Identifier: O43752
Protein name: Syntaxin-6

Regulation collected from pathway and interaction resources:
1. ATM (Serine-protein kinase ATM) acts on STX6 [SPIKE; PMID 17525332]
2. AR (Androgen receptor) regulates transcription of STX6 [HTRIdb; PMID 20610535]
3. FOXP3 (Forkhead box protein P3) regulates transcription of STX6 [HTRIdb; PMID 20554955]
4. TRIM28 (Transcription intermediary factor 1-beta) regulates transcription of STX6 [PAZAR; PMID 17542650]
5. Binding partners, no direction known: GOPC [HPRD, SPIKE; PMID 11384996, 16189514]; GOSR2 [HINT, IntAct; PMID 33961781, 25416956]; NAPB [HINT, IntAct; PMID 33961781, 21516116, 25416956]; NSF [HINT, SPIKE; PMID 20562859, 33961781, 35271311]; SNAP23 [HINT, HPRD, SPIKE; PMID 11001914, 35271311, 16189514]; SNAP29 [HINT, HPRD, IntAct; PMID 25419848, 33422265, 33961781, 11423532, 9880331]; STX12 [HINT, Lit-BM-17; PMID 17159904, 33961781, 35271311, 26186194]; STX4 [HINT, HuRI, IntAct; PMID 33961781, 21516116, 25416956, 32296183]; STX7 [HPRD, SPIKE; PMID 11278762, 16189514]; TMEM9 [HINT, HuRI, IntAct; PMID 33961781, 32296183]; VAMP4 [HINT, HPRD, IntAct, SPIKE; PMID 19557002, 25419848, 33961781, 10359608, 11839770, 16189514]; VPS51 [DIP, HINT, IntAct; PMID 23932592]

Intercellular roles and location: intracellular, transmembrane, transmembrane predicted